Psoriasis
Organism: Homo sapiens
Source: UniProt tissue, tissue

Members (6):
- CCL22, KPRP, RARRES2, S100A7A, S100A8, S100A9